Operon: dsbB
Species: Escherichia coli K-12 MG1655
Database: RegulonDB 14.5
Location: 1232500-1233030, reverse strand
Promoter sequences: the transcription start is the capital letter

Genes in order:
1. dsbB (b1185): protein thiol:quinone oxidoreductase DsbB

Transcription units:
- dsbB; activated by ArcA-phosphorylated. Weak evidence.
